# narP regulon

Organism: Escherichia coli str. K-12 substr. MG1655
Source: Abasy Atlas

Activated targets (18):
- nirC (b3367), nitrite transporter NirC: strong evidence
- nirB (b3365), nitrite reductase, large subunit: strong evidence
- yoaG (b1796), predicted protein: weak evidence
- hcr (b0872), NADH oxidoreductase: weak evidence
- hcp (b0873), hybrid-cluster protein: weak evidence
- nrfF (b4075), activator of formate-dependent nitrite reductase complex: strong evidence
- nrfG (b4076), NrfG: strong evidence
- nrfD (b4073), formate dependent nitrate reductase - NrfD subunit: strong evidence
- nrfE (b4074), formate-dependent nitrite reductase; possible assembly function: strong evidence
- nrfB (b4071), formate-dependent nitrite reductase - penta-heme cytochrome c: strong evidence
- nrfC (b4072), formate-dependent nitrite reductase, 4Fe-4S subunit: strong evidence
- nrfA (b4070), formate dependent nitrite reductase - NrfA subunit: strong evidence
- ytfE (b4209), protein involved in repair of stress-damaged iron-sulfur clusters: weak evidence
- poxB (b0871), pyruvate oxidase monomer: weak evidence
- cysG (b3368), CysG: strong evidence
- yeaR (b1797), conserved protein: weak evidence
- nirD (b3366), nitrite reductase, small subunit: strong evidence
- fdhF (b4079), formate dehydrogenase H: strong evidence

Repressed targets (18):
- norW (b2711), NADH:flavorubredoxin reductase: weak evidence
- fdnG (b1474), formate dehydrogenase N, α subunit: strong evidence
- fdnH (b1475), formate dehydrogenase N, β subunit: strong evidence
- fdnI (b1476), formate dehydrogenase N, γ subunit: strong evidence
- ydeP (b1501), acid resistance protein: strong evidence
- ydhW (b1672), predicted protein: strong evidence
- norV (b2710), flavorubredoxin: weak evidence
- ydhY (b1674), predicted 4Fe-4S ferredoxin-type protein: strong evidence
- ydhX (b1671), predicted 4Fe-4S ferredoxin-type protein: strong evidence
- ydhV (b1673), predicted oxidoreductase: strong evidence
- ydhU (b1670), predicted cytochrome: strong evidence
- ydhT (b1669), conserved protein: strong evidence
- hyaB (b0973), hydrogenase 1, large subunit: weak evidence
- hyaC (b0974), hydrogenase 1, b-type cytochrome subunit: weak evidence
- hyaA (b0972), hydrogenase 1, small subunit: weak evidence
- hyaF (b0977), protein involved in nickel incorporation into hydrogenase 1 proteins: weak evidence
- hyaD (b0975), protein involved in processing of HyaA and HyaB proteins: weak evidence
- hyaE (b0976), protein involved in quality control of HyaA: weak evidence

Targets with both effects (15):
- napG (b2205), ferredoxin-type protein: strong evidence
- napF (b2208), ferredoxin-type protein: strong evidence
- napD (b2207), signal peptide-binding chaperone for NapA: strong evidence
- napC (b2202), periplasmic nitrate reductase, cytochrome c protein: strong evidence
- napB (b2203), subunit of periplasmic nitrate reductase, cytochrome c550 protein: strong evidence
- napA (b2206), large subunit of periplasmic nitrate reductase, molybdoprotein: strong evidence
- napH (b2204), ferredoxin-type protein: strong evidence
- ccmC (b2199), protoheme IX ABC transporter - membrane subunit CcmC: strong evidence
- ccmB (b2200), protoheme IX ABC transporter - membrane subunit CcmB: strong evidence
- dsbE (b2195), thiol:disulfide oxidoreductase CcmG: strong evidence
- ccmH (b2194), CcmH: strong evidence
- ccmE (b2197), membrane anchored periplasmic heme chaperone CcmE: strong evidence
- ccmD (b2198), protoheme IX ABC transporter - membrane subunit CcmD: strong evidence
- ccmF (b2196), cytochrome c-type biogenesis protein: strong evidence
- ccmA (b2201), protoheme IX ABC transporter - ATP binding subunit: strong evidence

Regulator gene: b2193, DNA-binding transcriptional dual regulator NarP
